Candidate Homo sapiens genes, from OCR of the figure and alias matching: LRP6, LRP5, WNT3A, APC, CTNNB1, BMP2, RUNX2, SMAD5, SMAD1, ALPL, SP7, BGLAP
Candidate Mus musculus genes, from OCR of the figure and alias matching: Lrp6, Lrp5, Wnt3a, Apc, Ctnnb1, Bmp2, Runx2, Smad5, Smad1, Alpl, Smad4, Sp7, Bglap

Caption: Reciprocal activation between canonical bone morphogenic protein-2 (BMP-2) and canonical Wnt signaling pathway. After BMP-2 binds to its receptors on the cell surface, phosphorylated Smad1/5/8 and Smad4 translocate into nuclei, where this complex modulates the transcription of some target genes, including WNT3A (coding the Wnt3a protein) and some osteoblastic differentiation genes. However, with the autocrine signaling, Wnt3a binds to its receptors (i.e., LRP5/6 and Frizzled) on the membrane, so β-catenin accumulates in the nuclei and incorporates with T cell-specific transcription factor (TCF) to upregulate the transcription of target genes, including BMP2, RUNX-2, and proliferation-related genes. APC: adenomatous polyposis coli, CK1: casein kinase 1, Dvl: Disheveled, GSK3β: glycogen synthase kinase3β, LRP5/6: low-density lipoprotein receptor-related protein 5.
Paper: To B (Bone Morphogenic Protein-2) or Not to B (Bone Morphogenic Protein-2): Mesenchymal Stem Cells May Explain the Protein’s Role in Osteosarcomagenesis. Chunfeng Xu, et al. Front Cell Dev Biol. 2021;9:740783. PMC8635864, F3
Pathway figure: To B (Bone Morphogenic Protein-2) or Not to B (Bone Morphogenic Protein-2): Mesenchymal Stem Cells May Explain the Protein’s Role in Osteosarcomagenesis
